Organism: Ruegeria sp. (strain TM1040) (Silicibacter sp.)

Sub-pathway: pyridoxal 5'-phosphate from pyridoxamine 5'-phosphate
Step 1 of 1: Pyridoxine/pyridoxamine 5'-phosphate oxidase, gene pdxH (TM1040_1148), UniProt Q1GHI5, EC 1.4.3.5
  pyridoxamine 5'-phosphate + O2 + H2O = pyridoxal 5'-phosphate + H2O2 + NH4(+) [RHEA:15817]
  pyridoxine 5'-phosphate + O2 = pyridoxal 5'-phosphate + H2O2 [RHEA:15149]
  Cofactors: FMN
  Evidence for the pathway: by sequence model

Sub-pathway: pyridoxal 5'-phosphate from pyridoxine 5'-phosphate
Step 1 of 1: Pyridoxine/pyridoxamine 5'-phosphate oxidase, gene pdxH (TM1040_1148), UniProt Q1GHI5, EC 1.4.3.5
  pyridoxamine 5'-phosphate + O2 + H2O = pyridoxal 5'-phosphate + H2O2 + NH4(+) [RHEA:15817]
  pyridoxine 5'-phosphate + O2 = pyridoxal 5'-phosphate + H2O2 [RHEA:15149]
  Cofactors: FMN
  Function: Catalyzes the oxidation of either pyridoxine 5'-phosphate (PNP) or pyridoxamine 5'-phosphate (PMP) into pyridoxal 5'-phosphate (PLP).
  Evidence for the pathway: by sequence model

Pathway: pyridoxal 5'-phosphate salvage (cofactor metabolism) in Ruegeria sp. (strain TM1040) (Silicibacter sp.).
